UDP-N-acetylmuramoylpentapeptide-lysine N6-alanyltransferase (EC 2.3.2.10): catalytic mechanism

FemX uses aminoacyl-tRNA as an amino acid donor to synthesise the peptide cross-bridge in peptidoglycan, apart of the cell wall of gram-positive bacteria. FemX belongs to the Fem family of nonribosomal peptidyl transferases . FemX is required for cell survival and is a target for beta-lactam antibiotics.
Reference protein: UDP-N-acetylmuramoylpentapeptide-lysine N(6)-alanyltransferase, femX (Q9EY50) of Weissella viridescens (Lactobacillus viridescens)
Reaction: 3'-(L-alanyl)adenylyl zwitterionic group (CHEBI:78497) + UDP-N-acetyl-alpha-D-muramoyl-L-alanyl-gamma-D-glutamyl-L-lysyl-D-alanyl-D-alaninate(3-) (CHEBI:70758) => hydron (CHEBI:15378) + AMP 3'-end(1-) residue (CHEBI:78442) + UDP-N-acetylmuramoyl-L-alanyl-gamma-D-glutamyl-N(6)-(L-alanyl)-L-lysyl-D-alanyl-D-alaninate(3-) (CHEBI:71358)

Mechanism proposal 1 (rating 3 of 3): The reaction is thought to proceed in a substrate-assisted manner, with no acid or base catalyst within range. Substrate-lysine performs a nucleophilic attack on the Ala-tRNA ester bond to form a negatively charged tetrahedral intermediate, stabilised by Lys306. The intermediate collapses from concomitant internal proton shuttle to form the products; tRNA and alanyl-UM5P, a peptidoglycan precursor. Phe305 is also conserved in Fem aminoacyl transferases, pi-stacking with the C75 ribose ring which when mutated significantly decreased enzymatic turnover.
Step 1. Amine on UDP-N-acetyl-muramyl-pentapeptide acts as a nucleophile and attacks the carbonyl carbon to form a tetrahedral intermediate. Lys306 stabilises the oxyanion intermediate.
Step 2. Substrate assisted - proton shuttle resulting in collapse of the tetrahedral intermediate.
Chemical components: bimolecular nucleophilic addition, intermediate terminated, overall product formed, proton relay, unimolecular elimination by the conjugate base, overall reactant used, intermediate formation
References: Bacterial GCN5-Related N-Acetyltransferases: From Resistance to Regulation. (PMID:26818562); The structure of FemX(Wv) in complex with a peptidyl-RNA conjugate: mechanism of aminoacyl transfer from Ala-tRNA(Ala) to peptidoglycan precursors. (PMID:23744707); Aminoacyl-tRNA-Utilizing Enzymes in Natural Product Biosynthesis. (PMID:28060488)

Mechanism proposal 2 (rating 1 of 3): FemX catalyses the transfer of L-Ala onto the cytoplasmic precursor UDP-N-acetyl-muramyl-pentapeptide. Lys36 and Arg211 activate the substrate by maintaining it in a bent conformation. UDP-N-acetyl-muramyl-pentapeptide (UDP-MPP) is bound, followed by Ala-tRNA. Nucleophilic attack occurs with the lysine residue of UDP-MPP on the carbonyl of the aminoacylated-tRNA to generate a tetrahedral intermediate. Collapse of the tetrahedral intermediate is assisted by the action of Glu319 as a general acid to protonate the 3'-OH of the tRNA ribose moiety and Asp108 acting as a general base to abstract a proton from the amino group on UDP-MPP.
Step 1. Amine on UDP-N-acetyl-muramyl-pentapeptide acts as a nucleophile and attacks the carbonyl carbon to form a tetrahedral intermediate.
Step 2. Collapse of tetrahedral intermediate with Glu319 and Asp108 acting as a general acid and base to form the reaction products.
Step 3. Inferred protonation step of Glu319.
Chemical components: bimolecular nucleophilic addition, intermediate terminated, inferred reaction step, overall product formed, native state of enzyme regenerated, unimolecular elimination by the conjugate base, overall reactant used, intermediate formation, proton transfer
References: Structure-Based Site-Directed Mutagenesis of the UDP-MurNAc-Pentapeptide-Binding Cavity of the FemX Alanyl Transferase from Weissella viridescens (PMID:15901708); Kinetic and Mechanistic Characterization of Recombinant Lactobacillus viridescens FemX (UDP-N-acetylmuramoyl Pentapeptide-lysine N6-Alanyltransferase) (PMID:12679335); The structure of FemX(Wv) in complex with a peptidyl-RNA conjugate: mechanism of aminoacyl transfer from Ala-tRNA(Ala) to peptidoglycan precursors. (PMID:23744707)

Catalytic residues:
- Lys306 (Lys305 in PDB 1p4n chain A, CATH 3.40.630.30): electrostatic stabiliser, hydrogen bond donor
- Phe305 (Phe304 in PDB 1p4n chain A, CATH 3.40.630.30): pi-pi interaction, van der waals interaction
- Asp109 (Asp108 in PDB 1p4n chain A, CATH 3.40.630.30): proton acceptor
- Lys37 (Lys36 in PDB 1p4n chain A, CATH 3.40.630.30): hydrogen bond donor, steric role
- Arg212 (Arg211 in PDB 1p4n chain A, CATH 3.40.630.30): hydrogen bond donor, steric role
- Glu320 (Glu319 in PDB 1p4n chain A, CATH 3.40.630.30): hydrogen bond donor, proton acceptor, proton donor
